Equation: L-histidyl-[ankyrin-repeat domain protein] + 2-oxoglutarate + O2 = (3S)-3-hydroxy-L-histidyl-[ankyrin-repeat domain protein] + succinate + CO2
Participants:
- L-histidyl-[ankyrin-repeat domain protein]: GENERIC:13836; reactive part L-histidine residue (CHEBI:29979)
- 2-oxoglutarate [2-oxoglutarate(2−)]: CHEBI:16810; formula C5H4O5, charge -2; SMILES O=C([O-])CCC(=O)C(=O)[O-]
- O2 [dioxygen]: CHEBI:15379; formula O2, charge 0; SMILES O=O
- (3S)-3-hydroxy-L-histidyl-[ankyrin-repeat domain protein]: GENERIC:13837; reactive part (3S)-3-hydroxy-L-histidine residue (CHEBI:138021)
- succinate [succinate(2−)]: CHEBI:30031; formula C4H4O4, charge -2; SMILES O=C([O-])CCC(=O)[O-]
- CO2 [carbon dioxide]: CHEBI:16526; formula CO2, charge 0; SMILES O=C=O
Reaction SMILES (left to right): *N[C@@H](CC1=CNC=N1)C(*)=O.O=C([O-])CCC(=O)C(=O)[O-].O=O>>*N[C@H](C(*)=O)[C@H](O)C1=CNC=N1.O=C([O-])CCC(=O)[O-].O=C=O
Status: approved, chemically balanced.
Specific form of: L-histidyl-[protein] + 2-oxoglutarate + O2 = (3S)-3-hydroxy-L-histidyl-[protein] + succinate + CO2 (RHEA:54256)

Enzymes curated in Swiss-Prot (3 proteins, 3 organisms):
- Homo sapiens (Human): HIF1AN (Q9NWT6; experimental; PMID:21251231)
- Danio rerio (Zebrafish) (Brachydanio rerio): hif1an (P59723)
- Mus musculus (Mouse): Hif1an (Q8BLR9)

Literature: PMID:21251231

Enzyme classification: EC 1.14.11.n4, ankyrin-repeat-histidine dioxagenase
Gene Ontology function: GO:0036139 peptidyl-histidine dioxygenase activity
Rhea entry RHEA:54264.
